A human signalling or metabolic network element (an asterisk marks a variant)

Definition
(TLR1,TLR2,TLR4) -> (TIRAP+MYD88) -> (IRAK4+IRAK1) -> (TRAF6+TAK1+TAB2) -> IKK -> NFKBIA -> NFKB => (TNF,IL6,IL12A,IL12B)

Steps
(1) (TLR1,TLR2,TLR4) activates (TIRAP+MYD88).
(2) (TIRAP+MYD88) activates (IRAK4+IRAK1).
(3) (IRAK4+IRAK1) activates (TRAF6+TAK1+TAB2) (TRAF6+MAP3K7+TAB2).
(4) (TRAF6+TAK1+TAB2) activates IKK (CHUK+IKBKB+IKBKG).
(5) IKK acts upstream of NFKBIA.
(6) NFKBIA acts upstream of NFKB (NFKB1+RELA).
(7) NFKB induces expression of (TNF,IL6,IL12A,IL12B).

Genes
* TLR1; toll like receptor 1 (GeneID 7096)
* TLR2; toll like receptor 2 (GeneID 7097)
* TLR4; toll like receptor 4 (GeneID 7099)
* TIRAP; TIR domain containing adaptor protein (GeneID 114609)
* MYD88; MYD88, innate immune signal transduction adaptor (GeneID 4615)
* IRAK4; interleukin 1 receptor associated kinase 4 (GeneID 51135)
* IRAK1; interleukin 1 receptor associated kinase 1 (GeneID 3654)
* TRAF6; TNF receptor associated factor 6 (GeneID 7189)
* MAP3K7; mitogen-activated protein kinase kinase kinase 7 (GeneID 6885)
* TAB2; TGF-beta activated kinase 1 (MAP3K7) binding protein 2 (GeneID 23118)
* CHUK; conserved helix-loop-helix ubiquitous kinase (GeneID 1147)
* IKBKB; inhibitor of nuclear factor kappa B kinase subunit beta (GeneID 3551)
* IKBKG; inhibitor of nuclear factor kappa B kinase subunit gamma (GeneID 8517)
* NFKBIA; NFKB inhibitor alpha (GeneID 4792)
* NFKB1; nuclear factor kappa B subunit 1 (GeneID 4790)
* RELA; RELA proto-oncogene, NF-kB subunit (GeneID 5970)
* TNF; tumor necrosis factor (GeneID 7124)
* IL6; interleukin 6 (GeneID 3569)
* IL12A; interleukin 12A (GeneID 3592)
* IL12B; interleukin 12B (GeneID 3593)

The network described above: TLR1/2/4-NFKB signaling pathway
KEGG network element N00435, Homo sapiens
Type: Reference

Network maps
* TLR signaling (nt06517)
* Hepatocellular carcinoma (nt06263)
* Human immunodeficiency virus 1 (HIV-1) (nt06161)
* Hepatitis B virus (HBV) (nt06162)
* Measles virus (MV) (nt06169)
* Herpes simplex virus 1 (HSV-1) (nt06168)
* Epstein-Barr virus (EBV) (nt06165)
* Yersinia (nt06183)

Pathways
* Toll-like receptor signaling pathway (hsa04620)

References
* O'Neill LA and Bowie AG. The family of five: TIR-domain-containing adaptors in Toll-like receptor signalling. Nat Rev Immunol 7:353-64 (2007) doi:10.1038/nri2079
* O'Neill LA et al. The history of Toll-like receptors - redefining innate immunity. Nat Rev Immunol 13:453-60 (2013) doi:10.1038/nri3446
* Yang L and Seki E. Toll-like receptors in liver fibrosis: cellular crosstalk and mechanisms. Front Physiol 3:138 (2012) doi:10.3389/fphys.2012.00138
